Lymphatic vessel endothelial hyaluronic acid receptor 1 (gene LYVE1, UniProt Q6UC88, BMDBP02230)

Organism: Bos taurus
Type: enzyme
General function: Involved in cell adhesion
Specific function: Ligand-specific transporter trafficking between intracellular organelles (TGN) and the plasma membrane. Plays a role in autocrine regulation of cell growth mediated by growth regulators containing cell surface retention sequence binding (CRS). May act as a hyaluronan (HA) transporter, either mediating its uptake for catabolism within lymphatic endothelial cells themselves, or its transport into the lumen of afferent lymphatic vessels for subsequent re-uptake and degradation in lymph nodes.

Associated metabolites
Hyaluronic acid; Hyaluronan